PP2D1: innate immunity interactions
Curated in InnateDB. Organism: Homo sapiens.

APP interacts with PP2D1 (physical association). protein array, PMID 21832049